Pathway figure: Non-biased molecular screening identifies novel molecular regulators of fibrogenic and proliferative signaling in myxomatous mitral valve disease
Paper: Non-biased molecular screening identifies novel molecular regulators of fibrogenic and proliferative signaling in myxomatous mitral valve disease. Nassir M. Thalji, et al. Circ Cardiovasc Genet. ;8(3):516-528. PMC4640679, F5
Possible Homo sapiens genes, matched automatically to the figure's text: FZD8, RSPO2, BMP4, SFRP2, FSCN1, CD83, TLR7, FN1, TLR3, FGF9, CD14, CX3CR1, TCF4, HEY1, CX3CL1, MYC, RUNX2, CD28, CD93, HGF, IL7, TOB2, JUN, MMP16, FOS, MMP2, FCGR1A, TLE1, TGFB2, CD69, SIK1, WNT9A

Caption: Highlighted nodes represent genes from all heatmaps in – that were differentially expressed between myxomatous and non-myxomatous valves. Red denotes increased gene expression, green denotes reduced expression. Connections between nodes (i.e. edges) represent potential first-order interactions between 2 proteins. For clarity, genes used to induce the network are highlighted in capital text, and a subset of potential interactions is highlighted using bolded edges. BMP4, Bone morphogenetic protein; CD, cluster of differentiation; CDKN1A, Cyclin-dependent kinase 1A; COL1A1, Collagen, type I, alpha I; CREB5, Cycle AMP-responsive element-binding protein 5; CX3CL1, Chemokine (C-X3-C) motif ligand 1; CX3CR1, Chemokine (C-X3-C motif) receptor 1; DAB2, Disabled homolog 2; FGF9, fibroblast growth factor 9; FN1, fibronectin 1; FOS, FBJ murine osteosarcoma viral oncogene homolog; FSCN1, Fascin 1; FZD, Frizzled family receptor; HEY1, Hairy/enhancer-of-split related with YRPW motif 1; IL6, interleukin 6; IL7, interleukin 7; JUN, Jun proto-oncogene; MMP, matrix metalloproteinase; RUNX2, Runt-related transcription factor 2; SFRP2, Secreted frizzled-related protein 2; SIK1, salt-inducible kinase 1; TCF, Transcription factor; TGFB, Transforming growth factor-β; TLE1, Transducin-like enhancer of split 1; TLR, toll-like receptor; TOB2, Transducer of ERBB2; WISP1, Wnt-inducible signaling pathway protein 1.
